Linkage between the mechanisms of thrombocytopenia and thrombopoiesis
Linkage between the mechanisms of thrombocytopenia and thrombopoiesis. Koji Eto, et al. Blood. 2016 Mar 10;127(10):1234-1241. PMC4786834, F1

A revised model in mouse and human assumes preferential MK lineage commitment and differentiation through a pathway beginning from HSC and passing MK-P in the presence of TPO/Mpl signaling., In contrast, ME-Ps likely contribute to erythrocyte production. During megakaryopoiesis and erythropoiesis, TPO/Mpl signaling controls expression of the transcriptional factors Friend leukemia virus integration 1 (FLI1) and Kruppel-like factor 1 (KLF1), downstream of c-Mpl, which in turn regulates the individual blood cell types. On the other hand, a recent new mechanism of platelet release from MKs by IL-1α and TPO demonstrated that an excess of TPO during platelet biogenesis appears to inhibit platelet release.

Candidate Homo sapiens genes, from OCR of the figure and alias matching: TPO, MPL, MPI, FLI1, KLF1
